L-leucine biosynthesis in Methylobacillus flagellatus (strain ATCC 51484 / DSM 6875 / VKM B-1610 / KT)

Class: Amino-acid biosynthesis

Sub-pathway: L-leucine from 3-methyl-2-oxobutanoate
Step 2 of 4: 3-isopropylmalate dehydratase large subunit, gene leuC (Mfla_1705), UniProt Q1H0L4, EC 4.2.1.33
  (2R,3S)-3-isopropylmalate = (2S)-2-isopropylmalate [RHEA:32287]
  Cofactors: [4Fe-4S] cluster
  Function: Catalyzes the isomerization between 2-isopropylmalate and 3-isopropylmalate, via the formation of 2-isopropylmaleate.
  Evidence for the pathway: by sequence model
Step 2 of 4: 3-isopropylmalate dehydratase small subunit, gene leuD (Mfla_1704), UniProt Q1H0L5, EC 4.2.1.33
  (2R,3S)-3-isopropylmalate = (2S)-2-isopropylmalate [RHEA:32287]
  Function: Catalyzes the isomerization between 2-isopropylmalate and 3-isopropylmalate, via the formation of 2-isopropylmaleate.
  Evidence for the pathway: by sequence model
